RBMS2: innate immunity interactions
Curated in InnateDB. Organism: Homo sapiens.

Phosphorylation of RBMS2 by SRPK1 (phosphorylation reaction; SRPK1 as enzyme, RBMS2 as enzyme target). protein kinase assay, PMID 23602568